DNA Replication

Organism: Homo sapiens
Source: Reactome R-HSA-69306; GO: DNA-templated DNA replication (GO:0006261)

Child pathways:
- DNA Replication Pre-Initiation
- Synthesis of DNA
- Strand-asynchronous mitochondrial DNA replication

Studies in the past decade have suggested that the basic mechanism of DNA replication initiation is conserved in all kingdoms of life. Initiation in unicellular eukaryotes, in particular Saccharomyces cerevisiae (budding yeast), is well understood, and has served as a model for studies of DNA replication initiation in multicellular eukaryotes, including humans. In general terms, the first step of initiation is the binding of the replication initiator to the origin of replication. The replicative helicase is then assembled onto the origin, usually by a helicase assembly factor. Either shortly before or shortly after helicase assembly, some local unwinding of the origin of replication occurs in a region rich in adenine and thymine bases (often termed a DNA unwinding element, DUE). The unwound region provides the substrate for primer synthesis and initiation of DNA replication. The best-defined eukaryotic origins are those of S. cerevisiae, which have well-conserved sequence elements for initiator binding, DNA unwinding and binding of accessory proteins. In multicellular eukaryotes, unlike S. cerevisiae, these loci appear not to be defined by the presence of a DNA sequence motif. Indeed, choice of replication origins in a multicellular eukaryote may vary with developmental stage and tissue type. In cell-free models of metazoan DNA replication, such as the one provided by Xenopus egg extracts, there are only limited DNA sequence specificity requirements for replication initiation (Kelly & Brown 2000; Bell & Dutta 2002; Marahrens & Stillman 1992; Cimbora & Groudine 2001; Mahbubani et al 1992, Hyrien & Mechali 1993).
Evidence (PubMed): 1579437, 10966477, 12045100, 11257218, 1536007, 8223461

Genes (sub-pathways included) (154): ADRM1, ANAPC1, ANAPC10, ANAPC11, ANAPC15, ANAPC16, ANAPC2, ANAPC4, ANAPC5, ANAPC7, CCNA1, CCNA2, CCNE1, CCNE2, CDC16, CDC23, CDC26, CDC27, CDC45, CDC6, CDC7, CDK2, CDT1, CUL1, DBF4, DNA2, EXOG, FEN1, FZR1, GINS1, GINS2, GINS3, GINS4, GMNN, H2AB1, H2AC14, H2AC18, H2AC20, H2AC4, H2AC6, H2AC7, H2AJ, H2AX, H2AZ2, H2BC1, H2BC11, H2BC12, H2BC12L, H2BC13, H2BC14, H2BC15, H2BC17, H2BC21, H2BC26, H2BC3, H2BC4, H2BC5, H2BC9, H3-3A, H3C1, H3C15, H4C1, KPNA1, KPNA6, KPNB1, LIG1, LIG3, MCM10, MCM2, MCM3, MCM4, MCM5, MCM6, MCM7, MCM8, MGME1, ORC1, ORC2, ORC3, ORC4, ORC5, ORC6, PCNA, POLA1, POLA2, POLD1, POLD2, POLD3, POLD4, POLE, POLE2, POLE3, POLE4, POLG, POLG2, POLRMT, PRIM1, PRIM2, PSMA1, PSMA2, PSMA3, PSMA4, PSMA5, PSMA6, PSMA7, PSMB1, PSMB2, PSMB3, PSMB4, PSMB5, PSMB6, PSMB7, PSMC1, PSMC2, PSMC3, PSMC4, PSMC5, PSMC6, PSMD1, PSMD11, PSMD12, PSMD13, PSMD14, PSMD2, PSMD3, PSMD6, PSMD7, PSMD8, RBX1, RFC1, RFC2, RFC3, RFC4, RFC5, RNASEH1, RPA1, RPA2, RPA3, RPA4, RPS27A, SEM1, SKP1, SKP2, SSBP1, TOP3A, TWNK, UBA52, UBB, UBC, UBE2C, UBE2D1, UBE2E1, UBE2S, Unknown